A biochemical reaction

Equation
GDP-mannose + N,N'-Diacetylchitobiosyldiphosphodolichol <=> GDP + alpha-D-Mannosylchitobiosyldiphosphodolichol

Compounds
* GDP (C00035, C10H15N5O11P2)
* GDP-mannose (C00096, C16H25N5O16P2)
* N,N'-Diacetylchitobiosyldiphosphodolichol (C04537, C36H64N2O17P2(C5H8)n)
* alpha-D-Mannosylchitobiosyldiphosphodolichol (C04615, C42H74N2O22P2(C5H8)n)

Substrate-product pairs
* GDP / GDP-mannose (RC00005)
* N,N'-Diacetylchitobiosyldiphosphodolichol / alpha-D-Mannosylchitobiosyldiphosphodolichol (RC00049)

The reaction described above: GDPmannose:chitobiosyldiphosphodolichol alpha-D-mannosyltransferase
KEGG reaction R04331

Enzymes
* (EC 2.4.1.-)
